Pathway figure: Alzheimer’s Disease pathway from KEGG
Paper: Label-Free Quantitative LC-MS Proteomics of Alzheimer’s Disease and Normally Aged Human Brains. Victor P. Andreev, et al. J Proteome Res. ;11(6):3053-3067. PMC3445701, Figure 7
Text mining of the figure suggests these Homo sapiens genes: APP, NCSTN, IDE, LPL, BAD, CASP9, CASP3, BID, FADD, APAF1, SNCA, CASP12, ATF6, TNF, GSK3B, CASP7

Caption: Alzheimer’s Disease pathway from KEGG. The list of 1049 consensus proteins determined in our study is mapped on the Alzheimer’s disease pathway from KEGG. Over-abundant proteins are marked with pink and under-abundant with green. The differentially abundant proteins observed in our study are present in three important branches of the KEGG AD pathway (APP, APOE and Tau).
